Type: synthetic organic

Targets:
κ receptor [OPRK1] (agonist, full agonist, selective; pKd 8.6-9.2; human; PMID 8863844)
κ receptor [OPRK1] (agonist, full agonist, selective; pKi 9.6; human; PMID 14613319, 2178014)

Ligand: enadoline